Relations of Homo sapiens SUCLA2 in Comparative Toxicogenomics Database, through Pathway Commons

SUCLA2 is affected by (+)-catechin [PMID 24763279]; 17beta-hydroxy-17-methylestra-4,9,11-trien-3-one [PMID 17152098]; 4,4'-sulfonyldiphenol [PMID 31601247, 34186270]; Arsenic [PMID 25304211]; Bisphenol B [PMID 34186270]; Cuprizon [PMID 34122009]; FR900359 [PMID 37730182]; Gold [PMID 25523186, 36057382]; Resveratrol [PMID 23557933]; acrolein [PMID 32699268]; alpha-pinene [PMID 32699268]; atrazine [PMID 22378314]; benzo[a]pyrene [PMID 27901495]; benzo[a]pyrene diol epoxide I [PMID 26238291]; bisphenol A [PMID 34186270, 37567409]; bisphenol F [PMID 34186270]; cadmium dichloride [PMID 24527689]; cisplatin [PMID 27594783]; clozapine [PMID 34122009]; copper(II) sulfate [PMID 19549813]; dicrotophos [PMID 28302478]; doxorubicin [PMID 29385562]; ivermectin [PMID 32959892]; ozone [PMID 32699268]; picoxystrobin [PMID 33512557].
SUCLA2 is affected by piroxicam [PMID 21858171]; rotenone [PMID 33512557]; valproic acid [PMID 23527032]; volatile organic compound [PMID 32699268].